Increase, Mitochondrial dysfunction leads to Apoptosis
Key event relationship 3146, AOP-Wiki
Upstream event: Increase, Mitochondrial dysfunction
Downstream event: Apoptosis

Part of:
- AOP from chemical insult to cell death (AOP 205)
- NADPH oxidase and P38 MAPK activation leading to reproductive failure in Caenorhabditis elegans (AOP 207)
- Emerging OPFRS reproductive outcome pathway (AOP 595)